Automatic matches of the figure's words to Homo sapiens gene names (unchecked): GRK6, DPYD, GRK7, GRK5, GRK2, GRK4, GRK1, SAG, GRK3

Caption: Effects of conventional and arrestin pathway-selective biased PTH1R agonists on bone metabolism. Stimulation of the PTH1R results in the activation of two distinct signalling pathways: one G-protein-mediated and the other β-arrestin-mediated. Concomitantly, β-arrestins also desensitize the G-protein-activated response. The binding of the conventional PTH1R agonist, PTH(1–34) results in the activation of G-protein- and β-arrestin-dependent signalling, whereas PTH-βarr activates only the β-arrestin-dependent pathway. PTH-βarr stimulates anabolic bone formation through a β-arrestin-dependent mechanism independent of G-protein activation. Summarized are the effects of PTH(1–34) and PTH-βarr on markers of osteoblast-mediated bone formation and osteoclast-mediated bone resorption.
Paper: ‘Biasing’ the parathyroid hormone receptor: A novel anabolic approach to increasing bone mass?. Diane Gesty-Palmer, et al. Br J Pharmacol. 2011 Sep;164(1):59-67. PMC3171860, Figure 3
Pathway figure: Effects of conventional and arrestin pathway-selective biased PTH1R agonists on bone metabolism
